Disease: Restrictive cardiomyopathy
KEGG disease H01219
Category: Cardiovascular disease

Restrictive cardiomyopathy (RCM) is an uncommon heart muscle disorder characterized by impaired ventricular filling and increased stiffness of the myocardium with diastolic dysfunction, resulting in atrial enlargement and elevated systemic and pulmonary venous pressure. To date, mutations have been identified in the cardiac genes.

Genes:
  (RCM1) TNNI3 (troponin I3, cardiac type)
  (RCM3) TNNT2 (troponin T2, cardiac type)
  (RCM4) MYPN (myopalladin)
  (RCM5) FLNC (filamin C)
  (RCM6) KIF20A (kinesin family member 20A)
  DES (desmin)
  ACTC1 (actin alpha cardiac muscle 1)

Pathways:
  Cytoskeleton in muscle cells (hsa04820)
  Cardiac muscle contraction (hsa04260)

Networks:
  Cytoskeleton in muscle cells (nt06539)

Classification:
  Human diseases in ICD-11 classification > 11 Diseases of the circulatory system > Diseases of the myocardium or cardiac chambers > BC43  Cardiomyopathy
  Pathway-based classification of diseases > Cellular processes > nt06539  Cytoskeleton in muscle cells

Cross-references:
  ICD-11: BC43.2
  MeSH: D002313
  OMIM: 115210 612422 615248 617047 619433

References:
  Parvatiyar MS et al. Cardiac troponin mutations and restrictive cardiomyopathy. J Biomed Biotechnol 2010:350706 (2010) PMID:20617149 [RCM1, RCM3]
  Gomes AV and Potter JD. Molecular and cellular aspects of troponin cardiomyopathies. Ann N Y Acad Sci 1015:214-24 (2004) PMID:15201162 [RCM1, RCM3]
  Purevjav E et al. Molecular basis for clinical heterogeneity in inherited cardiomyopathies due to myopalladin mutations. Hum Mol Genet 21:2039-53 (2012) PMID:22286171 [RCM4]
  Brodehl A et al. Mutations in FLNC are Associated with Familial Restrictive Cardiomyopathy. Hum Mutat 37:269-79 (2016) PMID:26666891 [RCM5]
  Louw JJ et al. Compound heterozygous loss-of-function mutations in KIF20A are associated with a novel lethal congenital cardiomyopathy in two siblings. PLoS Genet 14:e1007138 (2018) PMID:29357359 [RCM6]
  Arimura T et al. Molecular etiology of idiopathic cardiomyopathy. Acta Myol 26:153-8 (2007) PMID:18646564 [DES]
  Kaski JP et al. Idiopathic restrictive cardiomyopathy in children is caused by mutations in cardiac sarcomere protein genes. Heart 94:1478-84 (2008) PMID:18467357 [ACTC]
